Relations of Homo sapiens PRAMEF19 in Comparative Toxicogenomics Database, through Pathway Commons

PRAMEF19 is affected by Resveratrol [PMID 23557933]; valproic acid [PMID 29154799].